Reaction: 2 NADH + H(+) + 2,4,6-trichlorophenol + O2 = 2,6-dichlorohydroquinone + chloride + 2 NAD(+) + H2O
Mass and charge balanced.
Compounds:
- NADH (MNXM10; chebi:57945), C21H27N7O14P2, charge -2, SMILES NC(=O)C1=CN([C@@H]2O[C@H](COP(=O)([O-])OP(=O)([O-])OC[C@H]3O[C@@H](N4C=NC5=C4N=CN=C5N)[C@H](O)[C@@H]3O)[C@@H](O)[C@H]2O)C=CC1
- H(+) (MNXM1; mnx:PROTON), H, charge 1, SMILES [H+]
- 2,4,6-trichlorophenol (MNXM4958; chebi:140426), C6H2Cl3O, charge -1, SMILES [O-]C1=C(Cl)C=C(Cl)C=C1Cl
- O2 (MNXM735438; chebi:15379), O2, charge 0, SMILES O=O
- 2,6-dichlorohydroquinone (MNXM2466; chebi:141024), C6H3Cl2O2, charge -1, SMILES [O-]C1=C(Cl)C=C(O)C=C1Cl
- chloride (MNXM735978; chebi:17996), Cl, charge -1, SMILES [Cl-]
- NAD(+) (MNXM8; chebi:57540), C21H26N7O14P2, charge -1, SMILES NC(=O)C1=CC=C[N+]([C@@H]2O[C@H](COP(=O)([O-])OP(=O)([O-])OC[C@H]3O[C@@H](N4C=NC5=C4N=CN=C5N)[C@H](O)[C@@H]3O)[C@@H](O)[C@H]2O)=C1
- H2O (WATER; mnx:WATER), H2O, charge 0, SMILES [H]O[H]

The same reaction in each source database:
- ModelSEED: 2 NADH + O2 + H+ + 2,4,6-Trichlorophenol = H2O + 2 NAD + Cl- + 2,6-Dichlorohydroquinone

Names: R05449
EC numbers: 1.14.13.-
Source identifiers: ModelSEED rxn03749
MetaNetX MNXR134557
